SynGO synapse annotation of Cltb
Organism: Rattus norvegicus
Type: Gene Ontology causal activity model
Rationale: While we could not find a controlled study specifically for CLTB, we here infer its role in synaptic vesicle endocytosis based on evidence for CLTA and the similarities between both clathrin light chains. Clathrin light chain B (CLTB, LCb) is highly similar to light chain A (CLTA, LCa), polymorphic, and shares repeated heptad motifs (PMID:3563513). "Several lines of evidence argue that the transient fluorescence increase of EGFP-LCa1 (clathrin light chain a, gene: CLTA) observed in synaptic boutons during stimulation reflects formation and disassembly of coated pits and is a direct measure of clathrin-mediated endocytosis in hippocampal synapses. First, EGFP-LCa1 inserts into structurally and functionally active coated pits in HEK cells (Fig. 1A,B). Second, reversible transient increases of fluorescence intensity are only observed during stimulation and are restricted to synaptic boutons. Adjacent axonal segments displayed small temporary decreases instead, such that the integrated fluorescence intensity along the axon remained nearly unchanged (Figs. 3D, 4A,B). Third, by estimating the local diffusion constant (between 0.13 and 0.44 μm2/sec) (Fig. 6D), we could show that this diffusional redistribution is sufficiently fast to be not rate-limiting, because most of the exchange occurs over a small distance (~1 μm), and the axon volume is large compared with the volume of the boutons. Fourth, if the signal was caused by a transient volume change, the same results should be obtained with overexpression of EGFP alone. Fifth, simulations based on a minimal model of LCa1 reaction and diffusion very faithfully predict the fluorescence changes observed in boutons and axons (Fig. 5B,C). We conclude that we were able to measure clathrin-mediated endocytosis in CNS synapses in real time.". Experimental description: M&M: "Hippocampal neurons from regions CA1-CA3 of 1- to 3-d-old Wistar rats were cultured according to previous protocols" "Rat clathrin light chain (LCa1) was amplified by PCR from hippocampal cDNA"

Annotated activities:
1. activity of Cltb [author statement without traceable support, cell-based assay, confocal microscopy, genetically encoded fluorescent electrophysiology assay, over expression analysis, pharmacological assay: PMID 14985443]
   part of: synaptic vesicle endocytosis [PMID 14985443]

Gene products: Cltb